MEIS1 (Meis homeobox 1)
Homo sapiens, CollecTRI

Content: signed transcription factor to target gene interactions collected from curated and text-mined resources

Activated targets (9):
- HIF1A (hypoxia inducible factor 1 subunit alpha): GEREDB; PMID 20804973
- CDKN1A (cyclin dependent kinase inhibitor 1A): ExTRI, NTNU curated; PMID 11040212
- FOXN4 (forkhead box N4): ExTRI, NTNU curated; PMID 24244849
- PTCH1 (patched 1): Pavlidis2021; PMID 24496080
- SOX3 (SRY-box transcription factor 3): ExTRI, GEREDB, NTNU curated, Pavlidis2021, TRRUST; PMID 19799567, 22293114
- KRT19 (keratin 19): ExTRI, NTNU curated, Pavlidis2021; PMID 20808819
- IL10 (interleukin 10): CytReg; PMID 18093541
- PF4 (platelet factor 4): ExTRI, GEREDB, NTNU curated, TRRUST; PMID 12609849, 12732210, 15187018
- FLT3 (fms related receptor tyrosine kinase 3): ExTRI, NTNU curated, Pavlidis2021; PMID 16648484

Repressed targets (5):
- CCL3 (C-C motif chemokine ligand 3): CytReg; PMID 18375036
- TGFBR2 (transforming growth factor beta receptor 2): ExTRI, NTNU curated; PMID 22028617
- CCL4 (C-C motif chemokine ligand 4): CytReg; PMID 18375036
- POU5F1 (POU class 5 homeobox 1): ExTRI, NTNU curated; PMID 23451132
- CYBB (cytochrome b-245 beta chain): NTNU curated; PMID 15681849

Targets with no sign in the literature, counted as activated by default (10):
- ASCL1 (achaete-scute family bHLH transcription factor 1): GEREDB; PMID 20573694
- MYB (MYB proto-oncogene, transcription factor): GEREDB; PMID 20093773
- AR (androgen receptor): TRRUST; PMID 25158280
- ZIC3 (Zic family zinc finger 3): ExTRI, NTNU curated; PMID 16631621
- CCND1 (cyclin D1): ExTRI, GEREDB, NTNU curated; PMID 18216175
- PAX6 (paired box 6): Pavlidis2021; PMID 12183364
- ITGA9 (integrin subunit alpha 9): TRRUST; PMID 23139255
- MYC (MYC proto-oncogene, bHLH transcription factor): ExTRI, GEREDB, NTNU curated; PMID 18216175
- GFI1 (growth factor independent 1 transcriptional repressor): ExTRI, NTNU curated; PMID 20516218
- NFYA (nuclear transcription factor Y subunit alpha): ExTRI; PMID 19268698
